Relations of Homo sapiens ALOX5 in Comparative Toxicogenomics Database, through Pathway Commons
This database curates links between chemicals and genes. Its gene-to-gene pairs are inferred by rule, often only because both genes are linked to the same chemical, so the cited papers may not show a direct effect.

ALOX5 catalyses a step that follows the step catalysed by ALOX5AP [PMID 9609743, 11325678]; C5 [PMID 10477617, 11325678]; IL1B [PMID 11325678, 18759268]; LTA4H [PMID 2827578, 11325678, 17371808, 20840853].
ALOX5 catalyses a step that precedes the step catalysed by APP [PMID 18295198, 28721267]; GPX1 [PMID 3006030, 3118366, 3164719, 6816802, 8428933, 10549853 and 3 more]; GPX2 [PMID 3006030, 3118366, 3164719, 6816802, 8428933, 10549853 and 2 more]; GSTP1 [PMID 10698703, 15231573]; GSTZ1 [PMID 1846734, 10698703]; MPO [PMID 9665099, 9870464, 10600166, 10698703, 10753880, 11013238 and 2 more]; SOD1 [PMID 10698703, 19243126]; SOD2 [PMID 10698703, 22429591].
ALOX5 changes the state of AKT1 [PMID 10698703, 27411387, 30296409]; ALB [PMID 10698703, 23246481]; AMY1A [PMID 10698703, 32714076]; APP [PMID 10698703, 22906069, 25211009]; ARRB1 [PMID 12629151, 33288675]; ARRB2 [PMID 12629151, 33288675]; AS3MT [PMID 10698703, 27721063]; ATM [PMID 10698703, 30296409]; ATP7A [PMID 10698703, 21242307]; ATP7B [PMID 10698703, 21242307]; BECN1 [PMID 10698703, 20525898]; BID [PMID 10698703, 15799720, 16157298, 16647178, 18295198, 21431366 and 1 more]; BRD4 [PMID 10698703, 24759736]; CASP3 [PMID 9989825, 10698703, 10936186, 12672908, 14505808, 14753751 and 34 more]; CASP7 [PMID 10698703, 34077701]; CASP9 [PMID 10698703, 12626342, 15876423, 20878536, 25005833, 25108166 and 3 more]; CAV1 [PMID 10698703, 21705337, 25512378]; CAVIN1 [PMID 10698703, 21705337]; CCL2 [PMID 10698703, 18303122, 26766292, 33491125]; CCL21 [PMID 10698703, 33491125]; CCL25 [PMID 10698703, 33491125]; CCL26 [PMID 10698703, 33491125]; CCL5 [PMID 10698703, 21963154]; CD59 [PMID 10698703, 12361925, 17045307]; CDH1 [PMID 10698703, 18791180].
ALOX5 changes the state of CDH5 [PMID 10698703, 24211779]; CDKN1A [PMID 10698703, 29486183]; CEBPB [PMID 9378980, 10698703]; CLU [PMID 10698703, 21242307]; CSF2 [PMID 9609743, 9742967, 15136573, 15501964, 18096136, 20436887]; CTNNB1 [PMID 10698703, 24211779]; CXCL1 [PMID 10698703, 33491125]; CXCL5 [PMID 10698703, 33491125]; CXCL6 [PMID 10698703, 33491125]; CXCL8 [PMID 8969274, 10698703, 15337792, 19706323, 20302854, 20457211 and 3 more]; CYCS [PMID 10698703, 20525898]; CYSLTR1 [PMID 8014876, 8384568, 9620942, 10391245, 10462554, 10825389 and 10 more]; CYSLTR2 [PMID 10851239, 11093801, 12629151, 15888248, 33288675]; DKK4 [PMID 10698703, 33491125]; EDN1 [PMID 10698703, 14623829, 20021702]; EIF4E [PMID 9545260, 10698703]; EIF4EBP1 [PMID 9545260, 10698703]; FGF2 [PMID 8849686, 10698703]; FGFR1 [PMID 8849686, 10698703]; FN1 [PMID 10698703, 15086456]; HMGB1 [PMID 10698703, 17513788]; HMOX1 [PMID 10698703, 21552291]; HPRT1 [PMID 7508562, 10698703, 22539617]; HSPA1A [PMID 10698703, 17513788]; ICAM1 [PMID 10698703, 28214884].
ALOX5 changes the state of IKBKG [PMID 10698703, 30296409]; IL12A [PMID 12629151, 19118273]; IL12B [PMID 12629151, 19118273]; IL18 [PMID 10698703, 18951874]; IL1B [PMID 10698703, 29274434]; IL1R1 [PMID 10698703, 16354686]; IL22 [PMID 10698703, 33491125]; IL6 [PMID 9378980, 10022265, 10698703, 12629151, 19118273, 19457452 and 6 more]; IL6ST [PMID 10698703, 33491125]; ITGAM [PMID 7473568, 9609743, 9742967, 15501964, 18096136, 20436887]; ITGB2 [PMID 7473568, 9609743, 9742967, 15501964, 18096136, 20436887]; KEAP1 [PMID 10698703, 25742418]; LHB [PMID 10698703, 33491125]; LTB4R [PMID 7473568, 9609743, 9742967, 15501964, 18096136, 20436887]; LTB4R2 [PMID 9609743, 9742967, 11006272, 15501964, 18096136, 20436887]; MAP2K7 [PMID 10698703, 28939911]; MAP3K5 [PMID 10698703, 28939911]; MDM2 [PMID 10698703, 21552291]; MIF [PMID 10698703, 33491125]; MMP2 [PMID 10698703, 15531749]; MMP9 [PMID 10698703, 15531749]; MTOR [PMID 10698703, 30296409]; MYD88 [PMID 10698703, 16354686]; NFE2L2 [PMID 10698703, 24866057, 29486183]; NFKB1 [PMID 9378980, 9973483, 10022265, 10698703, 11961005].
ALOX5 changes the state of NFKBIA [PMID 10698703, 21347231]; NOS3 [PMID 10698703, 19105596]; NOTCH1 [PMID 10698703, 25108166]; PARP1 [PMID 10698703, 14505808, 15228596, 15876423, 18977016, 19557877 and 12 more]; PDGFRB [PMID 12223454, 12629151]; PIK3C3 [PMID 10698703, 20525898]; PPARA [PMID 9609743, 9742967, 10403814, 12009843, 15491415, 15501964 and 2 more]; PTK2 [PMID 10698703, 11181820, 11329530, 12177198, 12472888, 12642403 and 49 more]; RELA [PMID 9378980, 9973483, 10022265, 10698703, 11961005, 24759736]; SELE [PMID 10698703, 28214884]; SIRT1 [PMID 10698703, 25512378]; SOD1 [PMID 10698703, 15096637, 15620721, 31162603]; SP1 [PMID 10698703, 19105596]; SPP1 [PMID 10698703, 33491125]; SRC [PMID 12223454, 12629151]; SREBF2 [PMID 10698703, 18032389]; TNF [PMID 7539275, 10698703, 11726202, 12629151, 19118273, 19926933 and 3 more]; TNFRSF1A [PMID 10698703, 15550384, 33491125]; TNFSF13B [PMID 10698703, 33491125]; TP53 [PMID 10698703, 15242773, 21552291]; TRAF6 [PMID 10698703, 16354686]; VCAM1 [PMID 10698703, 28214884]; VDAC1 [PMID 10698703, 20937774, 28343033]; VDAC2 [PMID 10698703, 29229420]; VEGFA [PMID 10698703, 19910455].
ALOX5 changes the state of XBP1 [PMID 10698703, 23885834].
ALOX5 controls consumption of HETE [PMID 11861792]; arachidonic acid [PMID 18295198, 18951527, 30258081]; diaziquone [PMID 10698703]; diquat [PMID 10698703]; paraquat [PMID 10698703].
ALOX5 controls expression of SELP [PMID 11116075].
ALOX5 controls production of Leukotriene A4 [PMID 18295198]; hydrogen peroxide [PMID 9870464, 10698703, 11323741]; leukotriene B4 [PMID 9609743, 9742967, 15501964, 18096136, 20436887]; leukotriene D4 [PMID 12629151].
ALOX5 has its expression controlled by NOG [PMID 27188386]; TP53 [PMID 30258081].
ALOX5 has its state changed by ADRA1A [PMID 7577949, 20030735]; ADRA1B [PMID 7577949, 20030735]; ADRA1D [PMID 7577949, 20030735]; ADRA2A [PMID 7577949, 20030735]; ADRA2B [PMID 7577949, 20030735]; ADRA2C [PMID 7577949, 20030735]; AGT [PMID 7577949, 18331727]; AKT1 [PMID 7577949, 16094411]; ATP2B1 [PMID 7577949, 16452157]; ATP2B4 [PMID 7577949, 16452157]; BDKRB1 [PMID 7577949]; BDKRB2 [PMID 7577949, 15363968, 17571167, 18054572]; C5 [PMID 7577949, 19284563, 19346296]; CASR [PMID 7577949, 17041782, 19781536, 21562303]; CAV3 [PMID 7577949, 21294223]; CCL11 [PMID 7577949, 10984371]; CCL13 [PMID 7577949, 10984371]; CCL2 [PMID 7577949, 10984371, 16771778]; CCL5 [PMID 7577949, 10984371]; CCL7 [PMID 7577949, 10984371]; CCR10 [PMID 7577949, 12055238]; CCR4 [PMID 7577949, 12055238]; CCR8 [PMID 7577949, 12055238]; CCR9 [PMID 7577949, 12055238]; CD28 [PMID 7577949, 14607919].
ALOX5 has its state changed by CES1 [PMID 7577949, 21049984]; CES2 [PMID 7577949, 21049984]; CHRM1 [PMID 7577949, 12456425]; CHRNA7 [PMID 7577949, 21051662, 21715663]; CHRNB2 [PMID 7577949, 21715663]; CXCL10 [PMID 7577949, 25833952]; CXCL12 [PMID 7577949, 10984371, 11872090]; CXCL2 [PMID 7577949, 25833952]; CXCL5 [PMID 7577949, 25833952]; CXCL8 [PMID 7577949, 10984371, 11298490, 15748943]; CXCL9 [PMID 7577949, 12517959, 25833952]; CXCR1 [PMID 7577949, 11298490, 12055238]; CXCR2 [PMID 7577949, 11298490, 25833952]; CXCR3 [PMID 7577949, 12055238, 12517959, 25833952]; CXCR4 [PMID 7577949, 12055238]; CXCR5 [PMID 7577949, 12055238]; CYP2E1 [PMID 7577949, 19028543]; CYSLTR1 [PMID 7577949, 8014876, 9934474, 10391245, 10462554, 10509933 and 6 more]; CYSLTR2 [PMID 7577949, 11093801]; EDN1 [PMID 7577949, 19429182]; EGF [PMID 7577949, 11527950]; F2 [PMID 2125206, 7577949, 22244921]; F2RL1 [PMID 7577949, 16793902, 17571167]; F2RL3 [PMID 7577949, 16702038]; FADS1 [PMID 7577949].
ALOX5 has its state changed by GPBAR1 [PMID 7577949, 23022524]; HCAR3 [PMID 7577949, 19237584]; HRH1 [PMID 2419744, 7577949, 11238657, 19443731, 32061592]; HRH4 [PMID 7577949, 11181941, 17507084]; IFNG [PMID 7577949, 23747339, 26609140]; IL1B [PMID 7577949, 23747339]; ITPR1 [PMID 7577949, 17241155]; KCNN4 [PMID 7577949, 14985237]; KDR [PMID 7577949]; KNG1 [PMID 7577949, 10535458, 15363968, 18054572]; OR1D2 [PMID 7577949, 21454470]; P2RX3 [PMID 7577949, 12694404]; P2RX7 [PMID 7577949]; P2RY1 [PMID 7577949, 12694404]; P2RY2 [PMID 7577949]; P2RY4 [PMID 7577949, 12694404]; PAFAH1B1 [PMID 7577949, 15001556]; PDGFB [PMID 7577949, 19576918]; PKD1 [PMID 7577949, 15001556]; PKD2 [PMID 7577949, 15001556]; PLA2G1B [PMID 7577949, 15528384]; PLA2G5 [PMID 7577949, 9495842]; PON2 [PMID 7577949, 16141008]; PRKCE [PMID 7577949, 16793902]; PRKD1 [PMID 7577949, 15471852].
ALOX5 has its state changed by PTGDR2 [PMID 7577949, 16256979]; PTGIR [PMID 7577949]; PTH [PMID 7577949, 16094769]; RYR1 [PMID 7577949, 16372898, 18719443, 19191329]; SCT [PMID 1220513, 7577949]; SLC14A1 [PMID 7577949, 21256917]; SLC14A2 [PMID 7577949, 21256917]; SLC22A4 [PMID 7577949, 21256917]; SLC22A5 [PMID 7577949, 21256917]; SLCO1A2 [PMID 7577949, 21256917]; SLCO1B1 [PMID 7577949, 21256917]; SLCO1B3 [PMID 7577949, 21256917]; SPHK1 [PMID 7577949]; STIM1 [PMID 7577949, 18439569]; TGFA [PMID 7577949, 9263032, 11527950]; TGFB1 [PMID 7577949, 15703175]; TNF [PMID 7577949, 18704935, 23747339, 26609140]; TRPA1 [PMID 7577949, 17314320, 17684094, 19507004]; TRPC1 [PMID 7577949, 24953315]; TRPC6 [PMID 7577949, 11535132, 14551041, 21562303]; TRPM2 [PMID 7577949, 22036725]; TRPM7 [PMID 7577949, 19515901]; TRPV1 [PMID 7577949, 11606325, 16597917, 17332266, 17508023, 19602228]; TRPV2 [PMID 7577949]; TRPV4 [PMID 7577949, 18355916].
ALOX5 has its state changed by TRPV5 [PMID 7577949, 23747339]; TRPV6 [PMID 7577949, 17292493, 19996302, 21146870, 30170189]; VEGFA [PMID 7577949, 14551041, 30524369].
ALOX5 is affected by 1-O-palmitoyl-2-O-(5-oxovaleryl)-sn-glycero-3-phosphocholine [PMID 16386258]; 2,2',4,4'-Tetrabromodiphenyl ether [PMID 23146750, 25614096]; Arsenic [PMID 18414638]; Bromoenol lactone [PMID 18218859]; CGP 52608 [PMID 28238834]; Ca ++ [PMID 7577949]; Calcimycin [PMID 9445378, 10779545, 11698504, 18218859, 18475477]; Cuprizon [PMID 34122009]; D-glucitol [PMID 10779545, 11698504]; Glucose [PMID 31655124]; N-formyl-L-methionyl-L-leucyl-L-phenylalanine [PMID 10779545]; Nicotine [PMID 14569062, 20061081]; O-methyleugenol [PMID 32234424]; PP2 [PMID 14569062]; PhIP [PMID 20816883]; Platelet Activating Factor [PMID 10779545, 16386258]; Resveratrol; S-(1,2-dichlorovinyl)-L-cysteine [PMID 35811015]; SB 203580 [PMID 10779545]; U0126 [PMID 10779545, 20061081]; Vitamin E [PMID 11325678, 12200813]; Zinc deficiency [PMID 22171008]; aflatoxin B1 [PMID 22100608, 33354967]; aldehyde [PMID 25014914]; all-trans-retinoic acid [PMID 16129123, 33167477].
ALOX5 is affected by amphotericin B [PMID 28534445]; anthra[1,9-cd]pyrazol-6(2H)-one [PMID 23539630]; arachidonic acid [PMID 7577949, 10779545, 11698504]; benoxaprofen [PMID 2724698, 2849922, 3020588, 3928952, 6131964]; benzene [PMID 33064461]; benzo[a]pyrene [PMID 19244278, 19770486, 23735875, 27901495, 32234424]; beta-D-glucosamine 6-sulfate [PMID 21877189]; beta-naphthoflavone [PMID 19737606]; butan-1-ol [PMID 18218859]; butanal [PMID 26079696]; butyric acid [PMID 34581912]; calcitriol [PMID 10799658, 16002434, 16129123, 19244278]; cetirizine [PMID 15482930]; cisplatin [PMID 27392435, 27594783]; dioxygen [PMID 26516004]; docebenone [PMID 2724698, 7812673, 17925309, 23238474, 25432964]; dorsomorphin [PMID 27188386]; doxorubicin [PMID 30258081]; ebselen [PMID 7590103]; endosulfan [PMID 26615145]; entinostat [PMID 27188386]; fructose [PMID 31655124]; hydrogen peroxide [PMID 10491155]; hydroxyurea [PMID 7577949]; kaempferol [PMID 18096136].
ALOX5 is affected by lipopolysaccharide [PMID 10779545, 20453108, 21877189, 35811015]; lonapalene [PMID 2849922]; loratadine [PMID 15482930]; luteolin [PMID 18096136]; masoprocol [PMID 2724698, 2849922, 3145369, 3928952, 6240459, 10698703 and 1 more]; meclofenamic acid [PMID 3020588]; melittin [PMID 18475477]; methylmercury chloride [PMID 28001369]; miquelianin [PMID 18096136]; nickel atom [PMID 24768652, 25583101]; niclosamide [PMID 30258081]; ochratoxin A [PMID 26505656]; ozone [PMID 35430440]; pentanal [PMID 26079696]; phorbol 13-acetate 12-myristate [PMID 10779545, 11698504]; pirinixic acid [PMID 18710209, 19058328, 19686721]; poly(propyleneimine) analog [PMID 16308212]; propanal [PMID 26079696]; propranolol [PMID 18218859]; quercetin [PMID 18096136]; rebaudioside A [PMID 31655124]; silicon dioxide [PMID 25895662]; silver molecular entity [PMID 29703973]; sodium arsenite [PMID 10779545, 34032870, 37682722]; sodium dichromate [PMID 17685462].
ALOX5 is affected by steviol [PMID 31655124]; stevioside [PMID 31655124]; sunitinib [PMID 31533062]; tamoxifen [PMID 9742967]; tenidap [PMID 2849922]; tepoxalin [PMID 9223651, 12629151]; tert-butanol [PMID 18218859]; tert-butyl hydroperoxide [PMID 15336504]; thapsigargin [PMID 10779545, 18218859]; thimerosal [PMID 27188386]; triclosan [PMID 30510588]; tyrphostin AG 1478 [PMID 14569062]; valproic acid [PMID 23179753, 24383497, 26272509, 27188386, 28001369, 29154799]; zileuton [PMID 1618819, 1781415, 7522174, 7577949, 7592874, 7644563 and 56 more]; zoledronic acid [PMID 24714768].
ALOX5 is in a complex with RORA.